Ortholog: retinoic acid receptor responder protein 1
KEGG ortholog K23595
Symbol: RARRES1

## Genes in model organisms
* Homo sapiens (human): RARRES1
* Mus musculus (house mouse): Rarres1
* Rattus norvegicus (rat): Rarres1
